Deleted entry
EC 4.1.2.37
Class: Lyases > Carbon-carbon lyases > Aldehyde-lyases

[Comment]
  Deleted entry: hydroxynitrilase. Now covered by EC 4.1.2.46 [aliphatic (R)-hydroxynitrile lyase] and EC 4.1.2.47 [(S)-hydroxynitrile ketone-lyase (cyanide forming)]

[History]
  EC 4.1.2.37 created 1992 (EC 4.1.2.39 created 1999, incorporated 2007), deleted 2011
